One subsystem of Canto-Encalada2022-FBA of simultaneous degradation of ammonia and pollutants (BioModels BIOMD0000001061), a genome-scale metabolic model of Nitrosomonas europaea: 9 reactions and 6 genes.
The model assigns no subsystems; reactions are grouped by the KEGG pathway of their KEGG reaction, so a group may be only a fragment of its pathway.

reaction | equation | compartment | EC | gene rule | PMID
3-Oxo-glutaryl-[ACP] methyl ester dehydratase | 3-Hydroxyglutaryl-[acyl-carrier protein] methyl ester → H2O + Enoylglutaryl-[acyl-carrier protein] methyl ester | cytosol | 4.2.1.59 | ALW85_RS08890 | -
Enoylglutaryl-[ACP] methyl ester reductase | H+ + NADPH + Enoylglutaryl-[acyl-carrier protein] methyl ester → NADP+ + Glutaryl-[acyl-carrier protein] methyl ester | cytosol | 1.3.1.10 | ALW85_RS11515 | -
3-Oxo-pimeloyl-[ACP] methyl ester dehydratase | 3-Hydroxypimeloyl-[acyl-carrier protein] methyl ester → H2O + Enoylpimeloyl-[acyl-carrier protein] methyl ester | cytosol | 4.2.1.59 | ALW85_RS08890 | -
Enoylpimeloyl-[ACP] methyl ester reductase | H+ + NADPH + Enoylpimeloyl-[acyl-carrier protein] methyl ester → NADP+ + Pimeloyl-[acyl-carrier protein] methyl ester | cytosol | 1.3.1.10 | ALW85_RS11515 | -
Pimeloyl-[ACP] methyl ester esterase | H2O + Pimeloyl-[acyl-carrier protein] methyl ester → Pimeloyl-[acyl-carrier protein] + Methanol | cytosol | 3.1.1.85 | ALW85_RS11990 | -
8-amino-7-oxononanoate synthase | L-Alanine + Pimeloyl-[acyl-carrier protein] → Acyl carrier protein + CO2 + 8-Amino-7-oxononanoate | cytosol | 2.3.1.47 | ALW85_RS11995 | -
8-amino-7-oxononanoate synthase | L-Alanine + H+ + Pimeloyl-CoA ⇌ CO2 + CoA + 8-Amino-7-oxononanoate | cytosol | 2.3.1.47 | ALW85_RS11995 | -
Adenosylmethionine-8-amino-7-oxononanoate transaminase | S-Adenosyl-L-methionine + 8-Amino-7-oxononanoate ⇌ 7,8-Diaminononanoate + S-Adenosyl-4-methylthio-2-oxobutanoate | cytosol | 2.6.1.62 | ALW85_RS00145 | -
Dethiobiotin synthase | ATP + CO2 + 7,8-Diaminononanoate → ADP + 3 H+ + Phosphate + Dethiobiotin | cytosol | 6.3.3.3 | ALW85_RS11980 | -

Genes: ALW85_RS11995, ALW85_RS11980, ALW85_RS11515, ALW85_RS08890, ALW85_RS11990, ALW85_RS00145

Subsystem: Biotin metabolism